MNXR199189: reaction in the MetaNetX namespace

Reaction: acetyl-CoA + 5 malonyl-CoA + Acyl-carrier protein = Dodecapentaenoyl-[acyl-carrier protein]
Not balanced or not checked.
Compounds:
- acetyl-CoA (MNXM1104266; chebi:57288), C23H34N7O17P3S, charge -4, SMILES CC(=O)SCCNC(=O)CCNC(=O)[C@H](O)C(C)(C)COP(=O)([O-])OP(=O)([O-])OC[C@H]1O[C@@H](N2C=NC3=C2N=CN=C3N)[C@H](O)[C@@H]1OP(=O)([O-])[O-]
- malonyl-CoA (MNXM1106093; chebi:57384), C24H33N7O19P3S, charge -5, SMILES CC(C)(COP(=O)([O-])OP(=O)([O-])OC[C@H]1O[C@@H](N2C=NC3=C2N=CN=C3N)[C@H](O)[C@@H]1OP(=O)([O-])[O-])[C@@H](O)C(=O)NCCC(=O)NCCSC(=O)CC(=O)[O-]
- Acyl-carrier protein (MNXM740694; keggC:C00229), H4S*, charge 0, SMILES [H]S[*]([H])([H])[H]
- Dodecapentaenoyl-[acyl-carrier protein] (MNXM1562548; keggC:C22651), C12H13OS*, charge 0, SMILES [*]SC(=O)/C=C/C=C/C=C/C=C/C=C/C
EC numbers: 2.3.1.-

The same reaction in each source database:
- KEGG R13145: Acetyl-CoA + 5 Malonyl-CoA + Acyl-carrier protein <=> Dodecapentaenoyl-[acyl-carrier protein]
